MNXR103708: RE2636

Reaction: H(+) (MNXM1) + O2 (MNXM735438) + NADPH (MNXM738702) + lithocholate (MNXM741060) = NADP(+) (MNXM5) + deoxycholate (MNXM738432) + H2O (WATER)
Mass and charge balanced.
Compounds:
- H(+) (MNXM1; mnx:PROTON), H, charge 1, SMILES [H+]
- O2 (MNXM735438; chebi:15379), O2, charge 0, SMILES O=O
- NADPH (MNXM738702; chebi:57783), C21H26N7O17P3, charge -4, SMILES NC(=O)C1=CN([C@@H]2O[C@H](COP(=O)([O-])OP(=O)([O-])OC[C@H]3O[C@@H](N4C=NC5=C4N=CN=C5N)[C@H](OP(=O)([O-])[O-])[C@@H]3O)[C@@H](O)[C@H]2O)C=CC1
- lithocholate (MNXM741060; chebi:29744), C24H39O3, charge -1, SMILES C[C@H](CCC(=O)[O-])[C@H]1CC[C@H]2[C@@H]3CC[C@@H]4C[C@H](O)CC[C@]4(C)[C@H]3CC[C@]12C
- NADP(+) (MNXM5; chebi:58349), C21H25N7O17P3, charge -3, SMILES NC(=O)C1=CC=C[N+]([C@@H]2O[C@H](COP(=O)([O-])OP(=O)([O-])OC[C@H]3O[C@@H](N4C=NC5=C4N=CN=C5N)[C@H](OP(=O)([O-])[O-])[C@@H]3O)[C@@H](O)[C@H]2O)=C1
- deoxycholate (MNXM738432; chebi:23614), C24H39O4, charge -1, SMILES C[C@H](CCC(=O)[O-])[C@H]1CC[C@H]2[C@@H]3CC[C@@H]4C[C@H](O)CC[C@]4(C)[C@H]3C[C@H](O)[C@]12C
- H2O (WATER; mnx:WATER), H2O, charge 0, SMILES [H]O[H]

The same reaction in each source database:
- BiGG RE2636C (RE2636): H2O H2O + Nicotinamide adenine dinucleotide phosphate + Deoxycholate = H+ + Nicotinamide adenine dinucleotide phosphate - reduced + O2 O2 + Lithocholate
- BiGG RE2636R (RE2636): H2O H2O + Nicotinamide adenine dinucleotide phosphate + Deoxycholate = H+ + Nicotinamide adenine dinucleotide phosphate - reduced + O2 O2 + Lithocholate
- VMH RE2636C: O2 + h + Nicotinamide adenine dinucleotide phosphate - reduced + lithocholate => Water + Nicotinamide adenine dinucleotide phosphate + deoxycholic acid
- VMH RE2636R: O2 + h + Nicotinamide adenine dinucleotide phosphate - reduced + lithocholate => Water + Nicotinamide adenine dinucleotide phosphate + deoxycholic acid
